Reaction: Reduced glutathione + Glycylglycine <-> L-Cysteinylglycine + L-Glutamylglycylglycine (SABIO-RK)

Escherichia coli: gamma-glutamyltransferase (EC 2.3.2.2), ggt (P18956). Source: gamma-Glutamyltranspeptidase from Escherichia coli K-12: purification and properties (PMID 2877974).
  Reduced glutathione + Glycylglycine => L-Glutamylglycylglycine + L-Cysteinylglycine; rate law Michaelis-Menten; pH 9, 37 °C; concentration(Glycylglycine) 0.06 M, Km(Reduced glutathione) 3.5e-05 M